Organism: Homo sapiens

Regulation collected from pathway and interaction resources:
- FOXP3 (Forkhead box protein P3) regulates transcription of [this gene product] [HTRIdb; PMID 20554955]
- Binding partners, no direction known: BUB3 [HINT, IntAct, Lit-BM-17; PMID 33961781, 21988832, 22365833, 26186194, 26438829, 26472760, 26496610]; WBP4 [DOMINO, SPIKE; PMID 16055720]

Intercellular roles and location: intracellular

Target: ZNF207
Identifier: O43670
Protein name: BUB3-interacting and GLEBS motif-containing protein ZNF207